L21_leader regulon
Lactobacillus plantarum WCFS1, RegPrecise 3

Biological process: Ribosome biogenesis
Regulator family: RF00559
Regulog: L21_leader - Lactobacillaceae
Regulator type: RNA regulatory element
Size: 3 genes in 1 operons
Method: comparative genomics reconstruction; positions are relative to the first gene's start codon

Regulated operons:
- rplU-ysxB-rpmA. Element: TACAGCTACAACCGC... at -95 (score 53.9). Genes: rplU (lp_1592): LSU ribosomal protein L21p; ysxB (lp_1593): FIG139598: Potential ribosomal protein; rpmA (lp_1594): LSU ribosomal protein L27p.
